# NR0B1
Type: protein
Organism: Homo sapiens
Identifier: P51843
Protein name: Nuclear receptor subfamily 0 group B member 1

Curated causal relations that act on it:
RNF31 (E3 ubiquitin-protein ligase RNF31) stabilizes NR0B1 by monoubiquitination.
  Evidence (PMID 19237537; Homo sapiens, NCI-H295R cell): RNF31 promotes monoubiquitination of DAX-1 in an RBR domain-dependent manner. In conclusion, our results suggest that the major DAX-1 modification observed in different experimental settings is likely to be monoubiquitination at one or more lysine residues (multiubiquitination) possibly located within the LBD of DAX-1. RNF31 stabilizes endogenous DAX-1.

ESRRB (Steroid hormone receptor ERR2) down-regulates NR0B1 (indirect).
  Evidence (PMID 12482977; Homo sapiens): When dax-1 was cotransfected, it exerted efficient repression on transcription of the reporter gene activated by gal4-ad4bp-lbd, gal4-lrh-1-lbd, gal4-err2-lbd